# ALPI (alkaline phosphatase, intestinal)

Organism: Homo sapiens
Source: DEPOD

Protein substrates and sites (2):
- CD36 (CD36 molecule (CD36 blood group)): (in vitro and in vivo); PMID 21900644
- H2AC11 (H2A clustered histone 11): (in vitro); PMID 6167574
